Text mining of the figure suggests these Homo sapiens genes: IGF1, SPTBN1, SMAD4, SMAD3, GSK3B, AXIN2, CTNNB1, HGF, CDH1, CCND1

Caption: Regulation of wingless/int-1 signaling by crosstalk in hepatocellular carcinoma. The crosstalk between other signaling cascades and the Wnt signaling pathways involved in hepatocarcinogenesis are shown (see text). Lines ending with arrows or bars indicate activating or inhibitory effects respectively. The distinct line colors indicate the different pathways that crosstalk with Wnt signaling, including: Wnt signaling pathway (black), TGF-β pathway (green), HGF/c-Met pathway (blue), HIF-1α/EMT pathway (yellow), and IGF-1 pathway (purple). Wnt: Wingless/int-1; TGF-β: Transforming growth factor beta; HGF: Hepatocyte growth factor; HIF-1α: Hypoxia- inducible factor-1 alpha; EMT: Epithelial-mesenchymal transition; IGF-1: Insulin/insulin-like growth factor-1.
Paper: Aberrant regulation of Wnt signaling in hepatocellular carcinoma. Li-Juan Liu, et al. World J Gastroenterol. 2016 Sep 7;22(33):7486-7499. PMC5011664, Figure 3
Pathway figure: Regulation of wingless/int-1 signaling by crosstalk in hepatocellular carcinoma
